GINsim logical model, repository rhyence/bi131-2l-week7: PI3K_cell_cycle_apoptosis (part 1 of 3)

Cell cycle control model published by Sizek et al (2019) [1].
This Boolean model encompasses 87 components representing different molecular species and cellular processes involved in the regulation of cell proliferation versus apoptosis for a generic human cell. The authors conceived this complex model as an association of different functional modules:
- Growth Signalling module (green nodes): incorportates growth signalling pathways driving cell cycle commitment, responsible for modeling the dynamics of PI3K, AKT1, MAPK and mTORC.
- Restriction Switch (blue nodes): responsible for commitment to DNA synthesis.
- Origin Licensing switch (yellow nodes): responsible for licensing and firing of replication origins.
- Phase Switch (pink nodes): responsible for modeling cell cycle progression (G2 -> M -> G1). The switch was expanded to incorporate for the role of Polo like kinase 1 (Plk1) during mitosis.
- Apoptosis Switch (red nodes): responsible for modeling cell survival versus apoptosis.
- Cellular processes (orange nodes): helps to identify the phenotypic state and include some regulatory mechanisms.
The resulting model reproduces hyperactive PI3K-driven cytokinesis failure and genome duplication and predicts the molecular drivers responsible for these failures by linking hyperactive PI3K to mis-regulation of Polo-like kinase 1 (Plk1) expression late in G2.


Species
- GF: levels 0-1. Logical rule and regulatory inputs: The GF node represents an extracellular environment with low levels of growth factors capable of sustaining survival signaling. The node is ON in high growth factor as well. It is self-sustaining in the absence of in silico perturbation.
- RTK: levels 0-1. Logical rule: The ON state of the RTK node in our model represents basal growth receptor activation (required to keep a normal cell alive). Thus it requires the absence of CAD and at least low growth levels of growth factors in the extracellular environment [1].  Regulatory inputs: Caspase-activated DNAase (CAD) inhibition of receptor tyrosine kinases ensures that apoptotic cells no longer maintain even basal levels of growth signaling. The ON state of the RTK node in our model represents basal growth receptor activation by low / medium growth factor availability, encoded by the GF node (requi
- Grb2: levels 0-1. Logical rule: Grb2 is ON when the RTK is activated by high levels of extracellular growth factors (capable of driving proliferation).  Regulatory inputs: The SH2 domain of Grb2 binds to a phosphotyrosine residue in the activated RTK, where it functions as an adaptor protein [1]. The ON state of Grb2 node in our model encode the change from basal (or absent) Grb2 activity at weakly stimulated RTKs to the level of recruitment seen in high growth factor environments, capable of mediating Ras activation.
- Ras: levels 0-1. Logical rule: Ras activation requires the GEF activity of SOS and the RTK-linked (active) adaptor protein Grb2 [1].  Regulaory inputs: RTK-bound Grb2 is required to recruits SOS, the GEF responsible for converting inactive Ras to its GTP-bound active form [1]. SOS is a GEF that is recruited to activate Ras near ligand- bound, active RTKs [1].
- RAF: levels 0-1. Logical rule: Raf is active in response to Ras activity in the absence of Caspase 3. As active Raf-1 is continuously dephosphorylated and bound by 14-3-3 which translocates it to the cytoplasm from the plasma membrane (not modeled explicitly), ongoing Ras activity is necessary to keep it ON [1].  Regulatory inputs: Raf-1 is cleaved and inhibited by Caspase 3 [2]. Active Ras phosphorylates Raf, enhancing its kinase activity [1].
- mTORC2: levels 0-1. Logical rule: It is assumed that mTORC2 is active in quiescent cells with basal levels of PI3K activity leading to basal PIP3 generation. Alternatively, the absence of high growth factor- stimulated mTORC1 and S6K1 can also increase mTORC2 activity.  Regulatory inputs: PtdIns(3,4,5)P3 (PIP3), interacts with the mTORC2 component Sin1 to release its inhibition on the mTOR kinase domain. Thus, PIP3 is necessary for mTORC2 activation [1]. Rictor, a component of the mTORC2 complex, undergoes S6K1-mediated phosphorylation at T1135, dampening mTORC2-dependent phosphorylation of Akt [2].
- PI3K: levels 0-1. Logical rule: In our model, basal PI3K activity can be maintained by active RTKs or active Ras, while high PI3K activity requires both (see below).  Regulatory inputs: Ras binds the catalytic subunit of PI3K and Ras knockdown / over expression decreases /increases the PI3K-dependent generation of PIP3 [1,2]. Active RTKs recruit PI3K to the signaling complex they nucleate, where PI3K catalyzes the production of PtdIns(3,4,5)P3 (PIP3) [3].
- PIP3: levels 0-1. Logical rule: PIP3 is ON as a result of basal or high PI3K activity.  Regulatory inputs: Active PI3K recruited to the membrane catalyzes the production of membrane-bound PtdIns(3,4,5)P3 (PIP3) from PtdIns(4,5)P2 (PIP2) [1]. Active PI3K recruited to the membrane catalyzes the production of membrane-bound PtdIns(3,4,5)P3 (PIP3) from PtdIns(4,5)P2 (PIP2) [1].
- PDK1: levels 0-1. Logical rule: PDK1 enzyme activation requires active (at least basal) PI3K and PIP3 [1].  Regulatory inputs: The PDK1 kinase is recruited to the plasma membrane by PIP3 at the sites of active PI3K activity [1]. The PDK1 kinase is recruited to the plasma membrane by PIP3 at the sites of active PI3K activity [1].
- AKT_B: levels 0-1. Logical rule: Basal AKT1 activity in our model requires the absence of Caspase 3, the availability of at least basal levels of PIP3, and phosphorylation by PDK1 or mTORC2. In contrast, full mitogen-stimulated AKT1 activation requires phosphorylation by both (see AKT_H) [1].  Regulatory inputs: AKT1 is cleaved and inhibited by Caspase 3 [2]. PIP3 recruits AKT to the plasma membrane and PIP3 binding changes the conformation of AKT such that it becomes accessible for T308 phosphorylation by PDK1 [9]. Membrane-recruited PDK1 phosphorylates AKT at T308, a critical step in its activation [1]. Maxima
- p110_H: levels 0-1. Logical rule: In order to capture the cyclic dynamics of p110 protein expression, it is assumed that high p110 protein levels can be induced by FoxO3 in the absence of the growth factor-activated NeddL4 ubiquitin ligase. Once present, high p110 can be maintained by FoxO3 transcription, or the absence of activated NeddL4.  Regulatory inputs: FoxO3 is a direct inducer p110α (PIK3CA), the catalytic subunit of PI3K [1]. p110α (PIK3CA) is polyubiquitinated by the E3 ligase NEDD4L, leading to its proteasomal degradation. Both free p110 and the regulatory subunit-bound protein is subject to ubiquitin
- PI3K_H: levels 0-1. Logical rule: Full, peak-level activation of PI3K requires high levels of p110 protein, basal PI3K activation, active RTKs, and active Ras.  As the ON-state of Ras represents strong Ras activation in the presence of proliferation-inducing (high) growth factors, PI3K_H activation can only occur in these conditions.  Regulatory inputs: High levels of PI3K activity in response to strong growth factor stimulation only occur in cells that express high levels of p110 protein [1]. It is assumed that high PI3K activation is contingent on the ON state of the basal PI3K node. High levels of PI3K activat
- AKT_H: levels 0-1. Logical rule: In contact to basal AKT, high AKT activity in our model requires basal AKT (AKT_B), the ongoing presence of high p110 protein levels along with active PI3K_H, and PIP3. In addition this maximal AKT activation requires phosphorylation by both PDK1 and mTORC2, as well as active Ras [1].  Regulatory inputs: In our model, high AKT activation is contingent on the ON-state of basal AKT (AKT_B). Ongoing high p110 availability and PI3K_H activity are required to induce maximal activation of AKT_H [1]. Ongoing high p110 availability and PI3K_H activity are required to induce maximal activ
- FoxO3: levels 0-1. Logical rule: In order to account for all the influences on FoxO3 activity,  the following logic was used. In the absence of basal or high AKT as well as ERK, FoxO3 remains active. In addition, FoxO3 can overcame peak (AKT_H) activation only if no other inhibitor is present and AKT_B is OFF (indicating that AKT levels are falling). Finally, the joint activity of ERK and Plk1 can also block FoxO3.  Regulatory inputs: AKT mediates the translation of FoxO3 our of the nucleus through direct phosphorylation of three conserved residues. These events create a recognition site for 14-3-3 family protei
- PLCgamma: levels 0-1. Logical rule: Peak activation of PLCγ requires active an RTK receptor node bound by active Grb2, as well as high PI3K activity (including high p110 availability and the presence of PIP3).  Regulatory inputs: The SH2 domains of PLCγ binds to active RTKs at tyrosine autophosphorylation sites, leading to tyrosine phosphorylation of PLCγ and stimulation its enzymatic activity [1,2]. RTK tyrosine autophosphorylation induces PLCγ binding to the Grb2 adaptor protein and likely aids the translocation of PLCγ to the plasma membrane [3]. Membrane targeting of PLCγ to the sight of growth receptor stimula
- NeddL4: levels 0-1. Logical rule: Activation of NeddL4 requires both Ca2+ and IP3 binding [1].  Regulatory inputs: In order to transition to its active form, the E3 ubiquitin ligase NeddL4 binds Ca2+ and inositol 1,4,5-trisphosphate (IP3) [1]. In order to transition to its active form, the E3 ubiquitin ligase NeddL4 binds Ca2+ and inositol 1,4,5-trisphosphate (IP3) [1].
- FoxO1: levels 0-1. Logical rule: FoxO1 is transcriptionally active in the absence of peak AKT activation and Plk1 activity.  Regulatory inputs: AKT mediates the translation of FoxO1 our of the nucleus through direct phosphorylation of three conserved residues. These events create a recognition site for 14-3-3 family proteins, which export and sequester FoxO1 in the cytosol [1]. PLK1 interacts with and phosphorylates FOXO1, mainly at the G 2/M phase of the cell cycle. PLK1-mediated phosphorylation leads to the impairment of FOXO1's transcriptional activity in an Akt-independent manner. By immunofluorescence stain
- p21_mRNA: levels 0-1. Logical rule: It is assumed that both FoxOs are required to induce p21Cip1 if Myc is active, and one of the two if Myc is OFF. This is based on data showing that both FoxO3 and FoxO1 bind and induce the p21Cip1 promoter and that loss of Myc repression alone is not sufficient to induce p21Cip1 [1].  Regulatory inputs: p21Cip1 is a direct transcriptional target of FoxO1 [1]. p21Cip1 is a direct transcriptional target of FoxO3 [1]. Myc is a direct transcriptional repressor of the p21Cip1 promoter (it is recruited by the DNA-binding Miz-1) [2,3].
- TSC2: levels 0-1. Logical rule: Blocking TSC2 requires ongoing mitogen stimulation through AKT and/or ERK. It is assumed that TSC2 inhibition requires high (peak) AKT activity, supported by either ERK or basal AKT (assuring that complete loss of AKT activity is not impending) [1].  Regulatory inputs: TSC2 is phosphorylated by AKT1, inhibiting it by dissociating TSC2 from lysosomal membranes [2], where it stimulates GTP hydrolysis of the small GTPase Rheb, this inactivating it [1]. TSC2 is phosphorylated by AKT1, inhibiting it by dissociating TSC2 from lysosomal membranes [27], where it stimulates GTP hydrolysis
- PRAS40: levels 0-1. Logical rule: PRAS40 is inhibited by peak AKT activity aided by either basal AKT (meaning AKT_H is on its way down), or ongoing mTORC1 activation. Both Akt and mTORC1 phosphorylate PRAS40, leading to its dissociation from mTORC1 [1].  Regulatory inputs: PRAS40 is an inhibitory component of the mTORC1 complex. It is phosphorylated by AKT, triggering its dissociation from mTORC1 and loss of mTORC1 inhibition [2]. PRAS40 is phosphorylated by AKT, triggering its dissociation from mTORC1 [2]. PRAS40 is a substrate of the mTORC1 kinase; its phosphorylation aids its dissociation from mTORC1 and its s
- Rheb: levels 0-1. Logical rule: PKC (and DAG)-dependent activation of mTORC1 recruits mTORC1 to the site of Rheb activity (to prenuclear lysosomes), while AKT and ERK-mediated TSC2 inhibition guarantees that Rheb remains potent [1-3].  Regulatory inputs: TSC2, a key component of the heterotrimeric TSC complex, is a GTPase activating protein (GAP) that induces ATP hydrolysis and deactivation of the small GTPase Rheb [1]. The second messenger DAG activates both classical and novel PKCs. One of its targets, PKCη, is responsible for the translocation and accumulation of mTORC1 to perinuclear lysosomes, where the ma
- mTORC1: levels 0-1. Logical rule: mTORC1 is activated by mitogenic signals via Rheb in the absence of PRAS40. Independently of this, E2F1 can promote mTORC1 activity. Finally, the mitotic Cyclin B and its Cdk1 kinase can also activate mTORC1, aided by GSK3.  Regulatory inputs: Raptor, a key component of the mTORC1 complex, is cleaved and inhibited by Caspase 3 [1]. The Rheb small GTPase binds mTORC1 directly and activates the complex [2]. PRAS40 is an inhibitory component of the mTORC1 complex, removed by phosphorylation by AKT or mTORC1 itself [3]. E2F1 induces mTORC1 activity by inducing mTORC1 translocation to
- S6K: levels 0-1. Logical rule: S6K is activated by mTORC1 in the absence of Caspase 3.  Regulatory inputs: S6K is cleaved and inhibited by Caspase 3 [1]. mTORC1 phosphorylates and activates 40S ribosomal S6 kinases (S6Ks) [2].
- eIF4E: levels 0-1. Logical rule: eIF4E is activated by mTORC1-mediated repression in the absence of Caspase 3.  Regulatory inputs: eIF4E is cleaved and inhibited by Caspase 3 [1]. mTORC1 phosphorylates 4EBP, triggering its dissociation from eIF4F, and thus promoting translation initiation [2].
- GSK3: levels 0-1. Logical rule: GSK3 activity can be completely blocked by peak AKT activation (AKT_H), or by the joint action of S6K and ERK.  Regulatory inputs: AKT blocks GSK3 kinase activity via an inhibitory phosphorylation on the amino terminus, which blocks the substrate accessibility of GSK3 [1]. ERK binds and phosphorylates GSK3β at Thr-43, which primes it for subsequent phosphorylation by the ERK target p90RSK at Ser-9, which inactivates GSK3β [2]. GSK3 is a direct phosphorylation target of S6K1, resulting in its inhibition [3].
- p21: levels 0-1. Logical rule: The p21 node corresponds to nuclear p21 in cells with relatively high basal p21 activity. p21 activity and or localization can be lowered by loss of FoxO mediated transcription (see p21_mRNA node) and via feedback from Cyclin E / Cdk2 [1].  Regulatory inputs: p21 protein activity requires the presence of p21 transcription and mRNA. Caspase 3 cleaves and deactivates p21Cip1 [2]. p21 and Cyclin E / Cdk2 form a positive (double-negative) feedback loop in which Cyclin E / Cdk2 activates the SCF/Skp2 complex responsible for the degradation of Cyclin E / Cdk2- bound, phosphorylated p21
- pRB: levels 0-1. Logical rule: pRB is active in the absence of Caspase 3, CyclinD1 and CyclinA. In addition, pRB maintains its activity when active p27Kip1 counteracts the effects of CyclinE [1].  Regulatory inputs: Caspase 3 cleaves RB, generating fragments that do not associate with E2F, rendering RB inactive [2]. Cyclin D1 / Cdk4,6 complexes bind and phosphorylate RB, inhibiting its activity [3,4]. Cyclin A / Cdk2 complexes phosphorylate and deactivate RB [5]. Active p27Kip1 can counteract the inhibitory effects of active CyclinE/Cdk2 complexes [1]. Cyclin E / Cdk2 complexes bind and phosphorylate RB, inhib
- p27Kip1: levels 0-1. Logical rule: Active p27Kip1 is cleaved by Caspase 3 and inhibited (sequestered) by Cyclin D1/Cdk4,6 [1] or Cyclin B / Cdk1 [2]. In addition, maintenance of p27Kip1 requires one or both FoxO factors when sequestered by Cyclin E / Cdk2 (one FoxO factor) or Cyclin A / Cdk2 (both FoxO factors), but it cannot keep pace with the simultaneous activity of Cyclin E / Cdk2 and Cyclin A / Cdk2 [3].  Regulatory inputs: Caspase 3 cleaves p27Kip1 [4]; the cleaved fragments can no longer associate with Cdk2 / Cyclin complexes [5]. Active Cyclin D1 / Cdk4,6 complexes competitively bind to p27Kip1 and progres
- Myc: levels 0-1. Logical rule: Myc activity is turned on by stabilization of the protein via ERK phosphorylation, aided by either an increase in translation initiated by eIF4E or loss of degradation-promoting phosphorylation by GSK3 [1].  Regulatory rules: Alternatively, increased transcription by E2F1 can also promote Myc accumulation in the absence of active pRB [2], provided that the protein is stabilized by ERK, eIF4E, or the absence of GSK3. Ser-62 phosphorylation by ERK increases its half life, leading to Myc accumulation [1,3]. Thr-58 phosphorylation by GSK-3 promotes Myc degradation [1,4] Increased tra
- CyclinD1: levels 0-1. Logical rule: Ongoing DNA synthesis keeps the CHK1 kinase active, which inhibits CyclinD1. The precise regulatory logic of Cyclin D1 as a function of transcriptional control by Myc and E2F, combined with the regulation of its protein stability / activity by GSK3/ basal p21 is not known. It is assumde that in the absence of p21 (once p21 levels drop due to growth factor signals and/or Cdk2 activation), Cyclin D1 can be activated by either Myc or E2F1 in the absence of GSK3. In the presence of GSK3, it is assumde that Cyclin D1 can be induced by the combined action of both Myc and E2F1 [1], but
- E2F1: levels 0-1. In the absence of both CyclinA and pRB, E2F1 transcription can be induced by Myc or maintained by active E2F1. CAD deactivates E2F1 as it destroys the cell’s DNA.  The link from Caspase-activated DNAase (CAD) to E2F1 ensures that apoptotic cells settle into an E2F1-negative attractor regardless of their initial state. The rationale for this is that E2F1 cannot maintain its activity if DNA is fragmented.  The phosphorylation of the E2F1-binding DP-1 protein by Cyclin A, which binds directly to E2F1 (as well as E2F-2,3) down-regulates E2F1 transcriptional activity in S phase [1,2].  RB binds to
- CyclinE: levels 0-1. In our model, the ON state of Cyclin E represents active Cyclin E / Cdk2 complexes. Thus, its full activation requires transcription via E2F1 not blocked by active pRB, binding to Cdc6 and pre-RC complexes, and the absence of its inhibitors p27Kip1, CHK1 and Caspase 3.  E2F1 is a potent transcriptional activator of Cyclin E [1].  Chromatin association and full activation of Cyclin E / Cdk2 requires Cdc6 [2].  At the G1/S transition, Cyclin E is loaded onto chromatin by pre-RC complexes (Cdc6 and Cdt1 binding), where it is required for MCM2 loading, origin firing and the start of DNA synthesis
- ORC: levels 0-1. Logical rule: Active (unphosphorylated and not geminin-bound) Cdt1 bound to the Pre-RC is necessary for the maintenance of licensed origins [1].  Regulatory inputs: Expression of the ORC1 gene is regulated by E2F1 [2]. Licensed but not yet fired replication complexes (Pre-RCs containing ORC, Cdc6, Cdt1 and inactive MCMs) remain stable at sites of replication origin until fired by the activation of the MCM helicase [1]. Availability of stable (unphosphorylated) Cdc6 in the Pre-RC is necessary for the maintenance of licensed origins [1]. Active (unphosphorylated and not geminin-bound) Cdt1 bound
- Cdc6: levels 0-1. Logical rule: The Cdc6 node represents nuclear, chromatin-bound Cdc6. Thus, the node is only active during the assembly of pre-replication complexes, or their ongoing presence during DNA replication. Cdc6 is ON in the absence of Caspase 3 or CyclinA / Cdk2 phosphorylation of Cdc6 in all origins required for the completion of DNA replication (thus, its inhibition by Cyclin A also requires 4N_DNA). In addition, active Cdc6 requires either transcription by E2F1 and recruitment by origin-bound ORC proteins in the absence of mitotic Plk1 or maintenance of Pre-RCs by the presence of all of its compo
- Cdt1: levels 0-1. Logical rule: Replication-origin bound Cdt1 requires the absence of geminin, the presence of origin- bound ORC and Cdc6, and the absence of sustained Cdk2 activity responsible for the firing of all origins during DNA synthesis (modeled as simultaneous Cyclin E, Cyclin A and Cdc25A activity). Bound into a licensed pre-replication complex (Pre-RC), Cdt1 remains stable as long as it is transcribed by E2F1 or Myc (this guarantees that Pre-RC complexes cannot persist indefinitely in the absence of de novo transcription). Alternatively, it can be turned on by E2F1, aided by Myc or the absence of RB,
- Pre_RC: levels 0-1. Logical rule: Pre-RC complexes assemble when ORC, Cdc6, and Cdt1 are all bound to sites of replication origin along the DNA. The node denoting their licensing turns OFF at the moment of transition from ongoing Replication to 4N_DNA (it is blocked in the one time-point when both of these nodes are ON).  Regulatory inputs: Pre-RC complexes assemble when ORC, Cdc6 and Cdt1 are all bound to sites of replication origin along the DNA [1]. Pre-RC complexes assemble when ORC, Cdc6 and Cdt1 are all bound to sites of replication origin along the DNA [1]. Pre-RC complexes assemble when ORC, Cdc6 and Cdt1
- geminin: levels 0-1. Logical rule: Geminin is present when transcribed by E2F1 and not targeted for degradation by APC/ CCh1 or APC/Cdc20.  Regulatory inputs: Geminin is a direct transcriptional target of E2F1 [1]. Geminin is a target of APC/CCdh1 ubiquitin ligase [2]. Geminin is a target of APC/CCdc20 at the metaphase/anaphase transition [3]. Geminin is a target of APC/CCdc20 at the metaphase/anaphase transition [3].
- CyclinA_mRNA: levels 0-1. Logical rule: In non-apoptotic cells Cyclin A is transcribed by E2F1 in the absence of active RB or by FoxM1.  Regulatory inputs: The link from Caspase-activated DNAase (CAD) to Cyclin A mRNA ensures that apoptotic cells settle into a G0-like attractor regardless of their initial state. The rationale for this is that no mRNA synthesis can be maintained if DNA is fragmented (we only use these links from CAD if needed). Cyclin A is transcriptionally activated by E2F factors [1]. Active RB blocks E2F1’s ability to transcribe Cyclin A [2]. Depletion of FoxM1 results in reduced Cyclin A2 expression